Reaction: imidazole acetaldehyde:NAD+ oxidoreductase
KEGG reaction R04065

Equation
Imidazole-4-acetaldehyde + NAD+ + H2O <=> Imidazole-4-acetate + NADH + H+

Compounds
* H2O (C00001, H2O)
* NAD+ (C00003, C21H28N7O14P2)
* NADH (C00004, C21H29N7O14P2)
* H+ (C00080, H)
* Imidazole-4-acetate (C02835, C5H6N2O2)
* Imidazole-4-acetaldehyde (C05130, C5H6N2O)

Substrate-product pairs
* NAD+ / NADH (RC00001)
* Imidazole-4-acetate / Imidazole-4-acetaldehyde (RC00080)

Pathways
* Histidine metabolism (map00340)
* Metabolic pathways (map01100)

Enzymes
* aldehyde dehydrogenase (NAD+) (EC 1.2.1.3)

Orthologs
* aldehyde dehydrogenase (NAD+) (ALDH, K00128): human ALDH2, ALDH1B1, ALDH3A2; budding yeast ALD5, HFD1, ALD3, ALD2, ALD4, ALD6; Arabidopsis ALDH2B7, ALDH3H1, ALDH2B4, ALDH22A1, ALDH3I1, ALDH3F1
* aldehyde dehydrogenase family 9 member A1 (ALDH9A1, K00149): human ALDH9A1
* aldehyde dehydrogenase family 7 member A1 (ALDH7A1, K14085): human ALDH7A1; Arabidopsis ALDH7B4

Cross-references
* RHEA: 31062
